Pathway: glyoxylate cycle
Organism: Mycobacterium avium (strain 104)

Class: Carbohydrate metabolism

Sub-pathway: (S)-malate from isocitrate
Step 2 of 2: Malate synthase G, gene glcB (MAV_2880), UniProt A0QGM8, EC 2.3.3.9
  glyoxylate + acetyl-CoA + H2O = (S)-malate + CoA + H(+) [RHEA:18181]
  Cofactors: Mg(2+)
  Location: Cytoplasm
  Function: Involved in the glycolate utilization. Catalyzes the condensation and subsequent hydrolysis of acetyl-coenzyme A (acetyl-CoA) and glyoxylate to form malate and CoA.
  Evidence for the pathway: by sequence model
